2-Iodophenol methyl ether
KEGG compound C03575

Properties:
- Formula: C7H7IO
- Exact mass: 233.9542
- Mol weight: 234.0344

Reactions:
- S-Adenosyl-L-methionine + 2-Iodophenol <=> S-Adenosyl-L-homocysteine + 2-Iodophenol methyl ether (R03746, EC 2.1.1.26)

Cross-references:
- PubChem: 6367
- ChEBI: 16355
- 3DMET: B00604
- NIKKAJI: J96.172H
